EHD4: pathway-derived functional interactions
Reactome functional interaction network. Organism: Homo sapiens.

EHD4 acts on [activation] BDNF, NTRK2.